MNXR135969: Phospholipase A2 (phosphatidylethanolamine, n-C16:1) (periplasm)

Reaction: 1-Acyl-sn-glycero-3-phosphoethanolamine hexadec-9-enoyl + hexadecenoate = phosphatidylethanolamine dihexadec-9enoyl + H2O
Not balanced or not checked.
Compounds:
- 1-Acyl-sn-glycero-3-phosphoethanolamine hexadec-9-enoyl (MNXM147671; seedM:cpd15317)
- hexadecenoate (MNXM900; seedM:cpd15237)
- phosphatidylethanolamine dihexadec-9enoyl (MNXM1945; seedM:cpd15532)
- H2O (WATER; mnx:WATER), H2O, charge 0, SMILES [H]O[H]
EC numbers: 3.1.1.4 (phospholipase A2)

The same reaction in each source database:
- ModelSEED rxn09155 (Phospholipase A2 (phosphatidylethanolamine, n-C16:1) (periplasm); PLIPA2E161pp; Phospholipase A2 (phosphatidylethanolamine, n-C16:1)): H2O + phosphatidylethanolamine dihexadec-9enoyl = H+ + hexadecenoate + 1-Acyl-sn-glycero-3-phosphoethanolamine hexadec-9-enoyl
